EC 1.10.3.15: grixazone synthase

Reaction catalysed:
- 2 3-amino-4-hydroxybenzoate + N-acetyl-L-cysteine + 2 O2 + H(+) = grixazone B + CO2 + 4 H2O
Comments:
- The enzyme, isolated from the bacterium Streptomyces griseus, catalyzes an 8 electron oxidation.
- Activation of the enzyme requires a copper chaperone (GriE).
- It also acts on 3-amino-4-hydroxybenzaldehyde, giving grixazone A.
- The second aldehyde group is presumably lost as formate.
- The enzyme also catalyzes the reaction of EC 1.10.3.4.
Class: Oxidoreductases (EC 1.-.-.-) > Acting on diphenols and related substances as donors (EC 1.10.-.-) > With oxygen as acceptor (EC 1.10.3.-)
Rhea reactions: 2 3-amino-4-hydroxybenzoate + N-acetyl-L-cysteine + 2 O2 + H(+) = grixazone B + CO2 + 4 H2O (RHEA:41420); 2 3-amino-4-hydroxybenzaldehyde + N-acetyl-L-cysteine + 2 O2 = grixazone A + formate + 3 H2O + H(+) (RHEA:41424)
Cofactors recorded on its proteins: Cu(2+) (1)

Swiss-Prot proteins (1 in 1 organisms):
- Streptomyces griseus subsp. griseus (strain JCM 4626 / CBS 651.72 / NBRC 13350 / KCC S-0626 / ISP 5235): griF (B1VTI5)
